Possible Homo sapiens genes, matched automatically to the figure's text: MTOR, STAT3, PTPRD, ZAP70, LAT

Caption: Protein tyrosine phosphatase receptor type D (PTPRD) negatively regulates PI3K/AKT/mTOR signaling pathway and reduces signal transduction and activation of transcription 3 (STAT3) phosphorylation, resulting in the downregulation of programmed death receptor ligand-1 (PD-L1).
Paper: Protein tyrosine phosphatase receptor type D (PTPRD)—mediated signaling pathways for the potential treatment of hepatocellular carcinoma: a narrative review. Xuejing Huang, et al. Ann Transl Med. 2020 Sep;8(18):1192. PMC7576031, F3
Pathway figure: Protein tyrosine phosphatase receptor type D (PTPRD)—mediated signaling pathways for the potential treatment of hepatocellular carcinoma: a narrative review
